# NARS2 protein (gene NARS2, UniProt A5PJC3, BMDBP01707)

Organism: Bos taurus
Type: enzyme
General function: Translation, ribosomal structure and biogenesis

## Associated metabolites
trans-Aconitic acid